Compound: delta-Amyrin
KEGG compound C20194

Reactions:
  (S)-2,3-Epoxysqualene <=> delta-Amyrin (R09915, EC 5.4.99.55)
